DNM1 (SGD:S000003924)
Organism: Saccharomyces cerevisiae S288C
Type: Gene Ontology causal activity model

Annotated activities:
- DNM1 has GTPase activity [direct assay, mutant phenotype: PMID 11553714, PMID 16186251, PMID 16272155]
- DNM1 has identical protein binding; input DNM1 [direct assay: PMID 16186251]
- DNM1 acts in mitochondrion inheritance [genetic interaction: PMID 17336903]
- DNM1 acts in peroxisome organization [genetic interaction, mutant phenotype: PMID 16968746]
- DNM1 acts in mitochondrion organization [mutant phenotype: PMID 9786946]
- DNM1 acts in mitochondrial fission [genetic interaction, mutant phenotype: PMID 10559943]
- DNM1 acts causally upstream of or within membrane bending (part of mitochondrial membrane fission) [direct assay: PMID 29202017]
- DNM1 acts causally upstream of or within membrane fission (part of nucleophagy; primary input nuclear outer membrane) [mutant phenotype: PMID 39920277]
- DNM1 acts in regulation of mitochondrial DNA metabolic process (part of mitophagy) [genetic interaction: PMID 41638207]
- DNM1 acts in heme transport [mutant phenotype: PMID 32265272]
- DNM1 acts in macroautophagy [mutant phenotype: PMID 19793921]
- DNM1 acts in peroxisome fission [genetic interaction: PMID 18445678]
Other statements:
- DNM1 (active in mitochondrion) [direct assay: PMID 10559943]
- DNM1 (located in cytosol) [direct assay: PMID 16272155]
- DNM1 (located in mitochondrial outer membrane) [direct assay: PMID 11038182]
- DNM1 (located in mitochondrion) [high throughput direct assay: PMID 16823961]
- DNM1 (located in mitochondrion) [high throughput direct assay: PMID 26928762]
- DNM1 (located in peroxisome) [direct assay: PMID 16968746]